Organism: Homo sapiens
Source: CORUM
Purification: anti tag coimmunoprecipitation
Reference: PMID 8930396

Subunits (3):
- CCND3 (cyclin D3): G1/S-specific cyclin-D3
- CDK4 (cyclin dependent kinase 4): Cyclin-dependent kinase 4
- CDK6 (cyclin dependent kinase 6): Cyclin-dependent kinase 6

Complex: CyclinD3-CDK4-CDK6 complex
Upon myocyte differentiation subunit composition of the CDK4/6 complex is altered. Interaction with cyclinD1 is reduced but interaction with cyclinD3 and p21 is enhanced thus inhibiting the kinase activity of CDK4/6.
Functions: G1/S transition of mitotic cell cycle; mitotic cell cycle; skeletal muscle tissue development; intracellular signal transduction
